Equation: (20S)-protopanaxadiol + UDP-alpha-D-glucose = (20S)-ginsenoside Rh2 + UDP + H(+)
Left side:
- (20S)-protopanaxadiol: CHEBI:75950; formula C30H52O3, charge 0; SMILES CC(C)=CCC[C@](C)(O)[C@H]1CC[C@]2(C)[C@@H]1[C@H](O)C[C@@H]1[C@@]3(C)CC[C@H](O)C(C)(C)[C@@H]3CC[C@]12C
- UDP-alpha-D-glucose [UDP-α-D-glucose(2−)]: CHEBI:58885; formula C15H22N2O17P2, charge -2; SMILES O=c1ccn([C@@H]2O[C@H](COP(=O)([O-])OP(=O)([O-])O[C@H]3O[C@H](CO)[C@@H](O)[C@H](O)[C@H]3O)[C@@H](O)[C@H]2O)c(=O)[nH]1
Right side:
- (20S)-ginsenoside Rh2: CHEBI:77147; formula C36H62O8, charge 0; SMILES CC(C)=CCC[C@](C)(O)[C@H]1CC[C@]2(C)[C@@H]1[C@H](O)C[C@@H]1[C@@]3(C)CC[C@H](O[C@@H]4O[C@H](CO)[C@@H](O)[C@H](O)[C@H]4O)C(C)(C)[C@@H]3CC[C@]12C
- UDP [UDP(3−)]: CHEBI:58223; formula C9H11N2O12P2, charge -3; SMILES O=c1ccn([C@@H]2O[C@H](COP(=O)([O-])OP(=O)([O-])[O-])[C@@H](O)[C@H]2O)c(=O)[nH]1
- H(+) [hydron]: CHEBI:15378; formula H, charge 1; SMILES [H+]
Reaction SMILES (left to right): [H][C@]12C[C@@H](O)[C@]3([H])[C@@]([H])([C@@](C)(O)CCC=C(C)C)CC[C@@]3(C)[C@]1(C)CC[C@@]1([H])C(C)(C)[C@@H](O)CC[C@]21C.O=C1C=CN([C@@H]2O[C@H](COP(=O)([O-])OP(=O)([O-])O[C@H]3O[C@H](CO)[C@@H](O)[C@H](O)[C@H]3O)[C@@H](O)[C@H]2O)C(=O)N1>>[H][C@]12C[C@@H](O)[C@]3([H])[C@@]([H])([C@@](C)(O)CCC=C(C)C)CC[C@@]3(C)[C@]1(C)CC[C@@]1([H])C(C)(C)[C@@H](O[C@@H]3O[C@H](CO)[C@@H](O)[C@H](O)[C@H]3O)CC[C@]21C.O=C1C=CN([C@@H]2O[C@H](COP(=O)([O-])OP(=O)([O-])[O-])[C@@H](O)[C@H]2O)C(=O)N1.[H+]
Status: approved, chemically balanced.

Enzymes curated in Swiss-Prot (2 proteins, 1 organisms):
- Panax ginseng (Korean ginseng): UGT74AE2 (A0A0A6ZFR4; physiological direction left-to-right; experimental; PMID:25320211); UGT45 (A0A0D5ZDC8; physiological direction left-to-right; experimental; PMID:25769286)

Literature: PMID:25320211, PMID:25769286

Enzyme classification: EC 2.4.1.364, protopanaxadiol-type ginsenoside 3-O-glucosyltransferase
Cross-references: MetaCyc RXN-19698
Rhea entry RHEA:57996.
